One subsystem of Flahaut2013 - Genome-scale metabolic model of L.lactis (MG1363) (BioModels MODEL1310300000), a genome-scale metabolic model of Lactococcus lactis: 7 reactions and 13 genes.

1. L lactate dehydrogenase, EC 1.1.1.27
   L_Lactate + NAD+ <=> H + Nicotinamide adenine dinucleotide reduced + Pyruvate  (cytoplasm)
   Genes: llmg_0392 or llmg_1429 or llmg_1120

2. pyruvate carboxylase, EC 6.4.1.1
   ATP + Bicarbonate + Pyruvate => ADP + H + Oxaloacetate + Phosphate  (cytoplasm)
   Genes: llmg_0634

3. pyruvate dehydrogenase, EC 1.2.1, 1.2.1.51, 1.2.4.1
   Coenzyme_A + NAD+ + Pyruvate => Acetyl_CoA + CO2 + Nicotinamide adenine dinucleotide reduced  (cytoplasm)
   Genes: (llmg_0073 and llmg_0074) and llmg_0072 and llmg_0071 Closed in the default model.

4. Formate C acetyltransferase, EC 2.3.1.54
   Coenzyme_A + Pyruvate <=> Acetyl_CoA + Formate  (cytoplasm)
   Genes: llmg_0629 and llmg_1997

5. phosphotransacetylase, EC 2.3.1.8
   Acetyl_CoA + Phosphate <=> Acetyl_phosphate + Coenzyme_A  (cytoplasm)
   Genes: llmg_0763

6. pyruvate oxidase
   H + O2 + Phosphate + Pyruvate => Acetyl_phosphate + CO2 + Hydrogen_peroxide  (cytoplasm)
   Genes: llmg_2321

7. pyruvate kinase, EC 2.7.1.40
   ADP + H + Phosphoenolpyruvate => ATP + Pyruvate  (cytoplasm)
   Genes: llmg_1119

Genes: llmg_0392, llmg_1429, llmg_1120, llmg_0634, llmg_0073, llmg_0074, llmg_0072, llmg_0071, llmg_0629, llmg_1997, llmg_0763, llmg_1119, llmg_2321

Subsystem: Pyruvate metabolism